USP Drug Classification (part 5 of 5)
KEGG BRITE hierarchy br08302

Immunological Agents
    Orchard Grass Pollen Extract/ Timothy Grass Pollen Extract
    Short Ragweed Pollen Extract
    Timothy Grass Pollen Extract
  B lymphocyte Stimulator-specific Inhibitor
    Belimumab
      D03068 Belimumab (USAN)
  Complement Inhibitors
    Avacopan
      D11093 Avacopan (JAN/USAN/INN)
    Crovalimab
      D11696 Crovalimab (USAN/INN)
    Danicopan
      D11641 Danicopan (JAN/USAN/INN)
    Eculizumab
      D03940 Eculizumab (USAN/INN)
    Iptacopan [DG:DG03207]
      D12252 Iptacopan hydrochloride (USAN)
    Pegcetacoplan
      D11613 Pegcetacoplan (JAN/USAN/INN)
    Pozelimab
      D11477 Pozelimab (USAN)
    Ravulizumab
      D11054 Ravulizumab (USAN/INN)
    Sutimlimab
      D11530 Sutimlimab (USAN/INN)
    Zilucoplan [DG:DG03224]
      D12356 Zilucoplan sodium (JAN)
  Interleukin Blockers
    Anakinra
      D02934 Anakinra (USAN/INN)
    Basiliximab
      D03058 Basiliximab (USAN/INN)
    Bimekizumab
      D11550 Bimekizumab (USAN/INN)
    Brodalumab
      D10061 Brodalumab (USAN)
    Canakinumab
      D09315 Canakinumab (USAN/INN)
    Dupilumab
      D10354 Dupilumab (USAN/INN)
    Guselkumab
      D10438 Guselkumab (USAN/INN)
    Ixekizumab
      D10071 Ixekizumab (USAN)
    Lebrikizumab
      D09633 Lebrikizumab (USAN/INN)
    Mirikizumab
      D11123 Mirikizumab (USAN/INN)
    Nemolizumab
      D11080 Nemolizumab (USAN/INN)
    Rilonacept
      D06635 Rilonacept (USAN/INN)
    Risankizumab
      D11052 Risankizumab (USAN/INN)
    Sarilumab
      D10161 Sarilumab (USAN)
    Secukinumab
      D09967 Secukinumab (USAN/INN)
    Siltuximab
      D09669 Siltuximab (USAN/INN)
    Spesolimab
      D12066 Spesolimab (USAN/INN)
    Tildrakizumab
      D10400 Tildrakizumab (USAN)
    Tocilizumab
      D02596 Tocilizumab (USAN/INN)
    Ustekinumab
      D09214 Ustekinumab (USAN/INN)
  JAK Inhibitors
    Abrocitinib
      D11400 Abrocitinib (JAN/USAN)
    Baricitinib
      D10308 Baricitinib (JAN/USAN/INN)
    Deuruxolitinib [DG:DG03114]
      D11867 Deuruxolitinib phosphate (USAN)
    Ritlecitinib
      D11970 Ritlecitinib tosylate (USAN)
    Ruxolitinib [DG:DG00719]
      D09960 Ruxolitinib phosphate (JAN/USAN)
    Tofacitinib [DG:DG00742]
      D09783 Tofacitinib citrate (JAN/USAN)
    Upadacitinib [DG:DG02829]
      D11048 Upadacitinib hydrate (JAN)
  Selective Adhesion-Molecule Inhibitor
    Natalizumab
      D06886 Natalizumab (USAN/INN)
    Vedolizumab
      D08083 Vedolizumab (USAN)
  Selective T-cell costimulation modulators
    Abatacept
      D03203 Abatacept (USAN/INN)
    Belatacept
      D03222 Belatacept (USAN/INN)
  Sphingosine 1-Phosphate (S1P) Receptor Modulators
    Etrasimod [DG:DG02444]
      D10931 Etrasimod arginine (USAN)
    Ozanimod [DG:DG02827]
      D10967 Ozanimod hydrochloride (JAN/USAN)
  Tyrosine Kinase 2 Inhibitor
    Deucravacitinib
      D11817 Deucravacitinib (JAN/USAN)
  Immunological Agents, Miscellaneous
    Anifrolumab
      D11082 Anifrolumab (USAN)
    Auranofin
      D00237 Auranofin (JP19/USAN/INN)
    Axatilimab
      D11952 Axatilimab (USAN/INN)
    Brensocatib [DG: DG03287]
      D12746 Brensocatib hydrate (JAN)
    Emapalumab
      D11120 Emapalumab (USAN/INN)
    Omalizumab
      D05251 Omalizumab (USAN/INN)

Infertility Agents
Cetrorelix [DG:DG00505]
  D01685 Cetrorelix acetate (JAN/USAN)
Choriogonadotropin Alfa
  D03478 Choriogonadotropin alfa (USAN/INN)
Chorionic Gonadotropin
  D06457 Gonadotropin, chorionic (USP)
Clomiphene [DG:DG00474]
  D00962 Clomiphene citrate (USP)
Follicle Stimulating Hormone/ Luteinizing Hormone
  D10848 Follitropin alfa and lutropin alfa
Follitropin Alfa
  D04429 Follitropin alfa (genetical recombination) (JAN)
Follitropin Beta
  D04430 Follitropin beta (genetical recombination) (JAN)
Ganirelix [DG:DG00504]
  D04302 Ganirelix acetate (JAN/USAN)
Progesterone
  D00066 Progesterone (JP19/USP/INN)
Urofollitropin
  D06269 Urofollitropin (USAN/INN)

Inflammatory Bowel Disease Agents
Aminosalicylates and/or Prodrugs
  Balsalazide [DG:DG00100]
    D02715 Balsalazide disodium (USP)
  Mesalamine
    D00377 Mesalamine (USP)
  Olsalazine [DG:DG00099]
    D00727 Olsalazine sodium (USAN)
  Sulfasalazine
    D00448 Sulfasalazine (USP/INN)
Glucocorticoids
  Budesonide
    D00246 Budesonide (JP19/USP/INN)
  Cortisone [DG:DG00509]
    D00973 Cortisone acetate (JP19/USP)
  Dexamethasone [DG:DG00011]
    D00975 Dexamethasone sodium phosphate (JAN/USP)
  Hydrocortisone [DG:DG00012]
    D00088 Hydrocortisone (JP19/USP/INN)
    D00165 Hydrocortisone acetate (JP19/USP)
  Methylprednisolone [DG:DG00410]
    D00407 Methylprednisolone (JP19/USP/INN)
    D00979 Methylprednisolone acetate (JAN/USP)
    D00751 Methylprednisolone sodium succinate (JAN/USP)
  Prednisolone [DG:DG00093]
    D00472 Prednisolone (JP19/USP/INN)
    D00981 Prednisolone sodium phosphate (JP19/USP)
  Prednisone [DG:DG00094]
    D00473 Prednisone (USP)
  Triamcinolone [DG:DG00010]
    D00983 Triamcinolone acetonide (JP19/USP)

Kidney Agents
Angiotensin II Receptor Antagonists
  Azilsartan [DG:DG00351]
    D08865 Azilsartan kamedoxomil (USAN)
    D08864 Azilsartan (JAN/USAN/INN)
  Candesartan [DG:DG00350]
    D00626 Candesartan cilexetil (JP19/USP)
  Eprosartan [DG:DG00349]
    D02082 Eprosartan mesylate (USAN)
  Irbesartan
    D00523 Irbesartan (JP19/USP/INN)
  Losartan [DG:DG00348]
    D00357 Losartan potassium (JP19/USP)
  Olmesartan [DG:DG01544]
    D01204 Olmesartan medoxomil (JP19/USP)
  Telmisartan
    D00627 Telmisartan (JP19/USP/INN)
  Valsartan
    D00400 Valsartan (JP19/USP/INN)
Angiotensin-converting Enzyme (ACE) Inhibitors
  Benazepril [DG:DG00339]
    D00620 Benazepril hydrochloride (JAN/USP)
  Captopril
    D00251 Captopril (JP19/USP/INN)
  Enalapril [DG:DG00335]
    D00621 Enalapril maleate (JP19/USP)
  Fosinopril [DG:DG00341]
    D00622 Fosinopril sodium (USP)
  Lisinopril [DG:DG00336]
    D00362 Lisinopril (USP)
  Moexipril [DG:DG00344]
    D00623 Moexipril hydrochloride (USP)
  Perindopril [DG:DG00337]
    D00624 Perindopril erbumine (JAN/USP)
  Quinapril [DG:DG00338]
    D00459 Quinapril hydrochloride (JP19/USP)
  Ramipril
    D00421 Ramipril (USP/INN)
  Trandolapril
    D00383 Trandolapril (JAN/USP/INN)
GLP-1 Receptor Agonist
  Albiglutide
    D08843 Albiglutide (USAN)
  Dulaglutide
    D09889 Dulaglutide (USAN/INN)
  Exenatide
    D04121 Exenatide (JAN/USAN/INN)
  Liraglutide
    D06404 Liraglutide (USAN/INN)
  Lixisenatide
    D09729 Lixisenatide (JAN/USAN/INN)
  Semaglutide
    D10025 Semaglutide (USAN/INN)
  Tirzepatide
    D11360 Tirzepatide (JAN/USAN)
HMG CoA Reductase Inhibitors [DG:DG01660]
  Atorvastatin [DG:DG00355]
    D02258 Atorvastatin calcium (USP)
    D11095 Atorvastatin calcium propylene glycol solvate
  Fluvastatin [DG:DG00354]
    D00892 Fluvastatin sodium (JAN/USP)
  Lovastatin
    D00359 Lovastatin (USP/INN)
  Pitavastatin [DG:DG01838]
    D01862 Pitavastatin calcium (JAN)
    D10568 Pitavastatin calcium hydrate (JP19)
    D11092 Pitavastatin magnesium
  Pravastatin [DG:DG00353]
    D00893 Pravastatin sodium (JP19/USP)
  Rosuvastatin [DG:DG00357]
    D01915 Rosuvastatin calcium (JP19/USP)
  Simvastatin
    D00434 Simvastatin (JP19/USP/INN)
Mineralocorticoid Receptor Antagonist [DG:DG01676]
  Eplerenone
    D01115 Eplerenone (JP19/USAN/INN)
  Finerenone
    D10633 Finerenone (JAN/USAN/INN)
  Spironolactone
    D00443 Spironolactone (JP19/USP/INN)
Sodium-Glucose Co-transporter 2 (SGLT2) Inhibitors [DG:DG01794]
  Bexagliflozin
    D10865 Bexagliflozin (USAN)
  Canagliflozin
    D09592 Canagliflozin (USAN/INN)
  Dapagliflozin [DG:DG00122]
    D09763 Dapagliflozin propanediol (USAN)
  Empagliflozin
    D10459 Empagliflozin (JAN/USAN/INN)
  Ertugliflozin [DG:DG02836]
    D11043 Ertugliflozin pidolate

Metabolic Bone Disease Agents
Bisphosphonates
  Alendronate [DG:DG00783]
    D00939 Alendronate sodium (USP)
  Alendronate Sodium/ Cholecalciferol
    D10841 Alendronic acid and colecalciferol
  Ibandronate [DG:DG00785]
    D04486 Ibandronate sodium (USAN)
  Pamidronate [DG:DG00782]
    D00941 Pamidronate disodium (USP)
  Risedronate [DG:DG00786]
    D00942 Risedronate sodium (USP)
    D11570 Risedronate sodium monohydrate
    D03234 Sodium risedronate hydrate (JP19)
  Zoledronic Acid [DG:DG00787]
    D01968 Zoledronic acid (USAN)
Calcium Regulating Hormones
  Abaloparatide
    D10885 Abaloparatide (USAN/INN)
  Palopegteriparatide
    D12395 Palopegteriparatide (JAN/USAN/INN)
  Parathyroid Hormone
    D05364 Parathyroid hormone (human) (USAN)
  Salmon Calcitonin
    D00249 Calcitonin salmon (JP19/USP/INN)
  Teriparatide [DG:DG00512]
    D06078 Teriparatide (USP/INN)
    D03358 Teriparatide acetate (JAN)
Calcium-sensing Receptor Agonist
  Cinacalcet [DG:DG00513]
    D03505 Cinacalcet hydrochloride (JAN/USAN)
  Etelcalcetide [DG:DG01856]
    D10677 Etelcalcetide hydrochloride (JAN/USAN)
RANK Ligand Inhibitors
  Denosumab
    D03684 Denosumab (USAN)
Sclerostin Inhibitors
  Romosozumab
    D10156 Romosozumab (USAN)
Vitamin D-related Agents
  Calcifediol [DG:DG00124]
    D00122 Calcifediol (USP/INN)
  Calcitriol
    D00129 Calcitriol (JAN/USP/INN)
  Doxercalciferol
    D01009 Doxercalciferol (USAN/INN)
  Paricalcitol
    D00930 Paricalcitol (JAN/USP/INN)

Ophthalmic Agents
Intraocular Pressure Lowering Agents
  Alpha-adrenergic Agonists, Ophthalmic
    Apraclonidine [DG:DG01130]
      D01008 Apraclonidine hydrochloride (JAN/USP)
    Brimonidine [DG:DG00442]
      D02076 Brimonidine tartrate (JAN/USAN)
  Beta-adrenergic Blocking Agents, Ophthalmic
    Betaxolol [DG:DG00315]
      D00598 Betaxolol hydrochloride (JP19/USP)
    Carteolol [DG:DG00308]
      D00599 Carteolol hydrochloride (JP19/USP)
    Levobunolol [DG:DG01136]
      D01025 Levobunolol hydrochloride (JAN/USP)
    Timolol [DG:DG00306]
      D00378 Timolol (USAN)
      D00603 Timolol maleate (JP19/USP)
  Carbonic Anhydrase Inhibitors, Ophthalmic
    Acetazolamide [DG:DG01134]
      D00218 Acetazolamide (JP19/USP/INN)
      D01196 Acetazolamide sodium (JAN)
    Brinzolamide
      D00652 Brinzolamide (JAN/USP/INN)
    Dorzolamide [DG:DG01135]
      D00653 Dorzolamide hydrochloride (JP19/USP)
    Methazolamide
      D00655 Methazolamide (JAN/USP/INN)
  Cholinergic Agonists, Ophthalmic
    Carbachol
      D00524 Carbachol (JAN/USP/INN)
    Echothiophate Iodide
      D02193 Echothiophate iodide (USP)
    Pilocarpine [DG:DG00992]
      D02200 Pilocarpine hydrochloride (JP19/USP)
  Prostaglandin and Prostamide Analogs, Ophthalmic
    Bimatoprost
      D02724 Bimatoprost (JAN/USAN/INN)
    Latanoprost
      D00356 Latanoprost (JAN/USP/INN)
    Latanoprostene Bunod
      D10441 Latanoprostene bunod (USAN/INN)
    Tafluprost
      D06274 Tafluprost (JAN/USAN/INN)
    Travoprost
      D01964 Travoprost (JAN/USP/INN)
    Netarsudil [DG:DG02692]
      D11031 Netarsudil mesylate (USAN)
Ophthalmic Anti-allergy Agents
  Antihistamines
    Azelastine [DG:DG01036]
      D00659 Azelastine hydrochloride (JP19/USP)
    Cetirizine [DG:DG01107]
      D00664 Cetirizine hydrochloride (JP19/USP)
    Epinastine [DG:DG01116]
      D01713 Epinastine hydrochloride (JAN)
    Olopatadine [DG:DG01039]
      D01192 Olopatadine hydrochloride (JP19/USP)
  Mast Cell Stabilizer
    Cromolyn [DG:DG00098]
      D00526 Cromolyn sodium (USP)
    Lodoxamide [DG:DG01143]
      D04762 Lodoxamide tromethamine (USAN)
    Nedocromil [DG:DG01038]
      D00527 Nedocromil sodium (USAN)
  Antihistamine and Mast Cell Stabilizer
    Alcaftadine
      D06552 Alcaftadine (JAN/USAN/INN)
    Bepotastine [DG:DG01327]
      D01654 Bepotastine besylate (USAN)
Ophthalmic Anti-Infectives
  Antibacterials, Ophthalmic
    Azithromycin [DG:DG00606]
      D07486 Azithromycin (INN)
      D02134 Azithromycin hydrate (JP19)
      D06390 Azithromycin (USP)
    Bacitracin [DG:DG00400]
      D00128 Bacitracin (JP19/USP/INN)
    Besifloxacin
      D08872 Besifloxacin hydrochloride (USAN)
    Ciprofloxacin [DG:DG00617]
      D00186 Ciprofloxacin (JP19/USP/INN)
      D02216 Ciprofloxacin hydrochloride (USP)
    Erythromycin [DG:DG00436]
      D00140 Erythromycin (JP19/USP/INN)
      D01361 Erythromycin ethylsuccinate (JP19/USP)
      D02009 Erythromycin lactobionate (JP19/USP)
      D02184 Erythromycin stearate (JP19/USP)
    Gatifloxacin [DG:DG00628]
      D08011 Gatifloxacin (INN)
      D00589 Gatifloxacin (USAN)
    Gentamicin [DG:DG00401]
      D01063 Gentamicin sulfate (JP19/USP)
    Levofloxacin [DG:DG00624]
      D00588 Levofloxacin (USP)
    Moxifloxacin [DG:DG00626]
      D00874 Moxifloxacin hydrochloride (JAN/USP)
    Ofloxacin [DG:DG00616]
      D00453 Ofloxacin (JP19/USP/INN)
    Sulfacetamide [DG:DG01124]
      D00871 Sulfacetamide sodium (USP)
    Tobramycin [DG:DG00608]
      D00063 Tobramycin (JP19/USP)
      D02542 Tobramycin sulfate (USP)
  Antifungal, Ophthalmic
    Natamycin
      D00884 Natamycin (USP/INN)
  Antiparasitic, Ophthalmic
    Lotilaner
      D11212 Lotilaner (USAN/INN)
  Antiviral, Ophthalmic
    Ganciclovir [DG:DG00646]
      D00333 Ganciclovir (JAN/USP/INN)
      D04301 Ganciclovir sodium (USAN)
    Trifluridine
      D00391 Trifluridine (JAN/USP/INN)
Ophthalmic Anti-inflammatories
  Glucocorticoids, Ophthalmic
    Dexamethasone [DG:DG00011]
      D00292 Dexamethasone (JP19/USP/INN)
      D00975 Dexamethasone sodium phosphate (JAN/USP)
      D01510 Dexamethasone metasulfobenzoate sodium (JAN)
    Difluprednate
      D01266 Difluprednate (JAN/USAN/INN)
    Fluorometholone [DG:DG00294]
      D01367 Fluorometholone (JP19/USP/INN)
      D04221 Fluorometholone acetate (USP)
    Loteprednol [DG:DG01127]
      D01689 Loteprednol etabonate (JAN/USAN)
    Prednisolone [DG:DG00093]
      D00472 Prednisolone (JP19/USP/INN)
      D00980 Prednisolone acetate (JP19/USP/INN)
      D00981 Prednisolone sodium phosphate (JP19/USP)
      D01239 Prednisolone sodium succinate (JP19/USP)
      D03301 Prednisolone valerate acetate (JAN)
    Triamcinolone [DG:DG00010]
      D00983 Triamcinolone acetonide (JP19/USP)
  Nonsteroidal Anti-Inflammatory Drugs, Ophthalmic
    Bromfenac [DG:DG01128]
      D03163 Bromfenac sodium (USAN)
    Diclofenac [DG:DG00441]
      D07816 Diclofenac (USAN/INN)
      D00903 Diclofenac potassium (USP)
      D00904 Diclofenac sodium (JP19/USP)
      D07818 Diclofenac epolamine
    Flurbiprofen [DG:DG00755]
      D00330 Flurbiprofen (JP19/USP/INN)
      D02290 Flurbiprofen sodium (USP)
    Ketorolac [DG:DG00751]
      D00813 Ketorolac tromethamine (USP)
    Nepafenac
      D05143 Nepafenac (JAN/USAN/INN)
Ophthalmic Agents, Combinations
  Bacitracin Zinc/ Hydrocortisone Acetate/ Neomycin Sulfate/ Polymyxin B Sulfate
    D12134 Neomycin, polymyxin B sulfate, bacitracin zinc and hydrocortisone
  Bacitracin Zinc/ Neomycin/ Polymyxin B Sulfate
    D02531 Bacitracin zinc, neomycin sulfate and polymixin B sulfate
  Brimonidine Tartrate/ Brinzolamide
    D10854 Brinzolamide and brimonidine tartrate
  Brimonidine Tartrate/ Timolol
    D10298 Brimonidine tartrate and timolol maleate
  Cyclopentolate Hydrochloride/ Phenylephrine Hydrochloride
    D11698 Cyclopentolate hydrochloride and phenylephrine hydrochloride
  Dexamethasone/ Neomycin Sulfate/ Polymyxin B Sulfate
    D11177 Dexamethasone, neomycin sulfate and polymyxin B sulfate
  Dexamethasone/ Tobramycin
    D11178 Tobramycin and dexamethasone
  Dorzolamide Hydrochloride/ Timolol Maleate
    D08493 Dorzolamide hydrochloride and timolol maleate (JP19)
  Gentamicin Sulfate/ Prednisolone Acetate
    D10302 Prednisolone acetate and gentamicin
  Gramicidin/ Neomycin/ Polymyxin B Sulfate
    D12135 Neomycin sulfate, polymyxin B sulfate and gramicidin
  Hydrocortisone/ Neomycin Sulfate/ Polymyxin B Sulfate
    D11855 Neomycin, polymyxin B sulfate and hydrocortisone
  Hydroxyamphetamine Hydrobromide/ Tropicamide
    D11625 Hydroxyamphetamine hydrobromide and tropicamide
  Ketorolac / Phenylephrine
    D10837 Phenylephrine and ketorolac
  Latanoprost/ Netarsudil
    D11558 Netarsudil and latanoprost
  Loteprednol Etabonate/ Tobramycin
    D12133 Loteprednol etabonate and tobramycin
  Prednisolone/ Sulfacetamide Sodium
    D11699 Sulfacetamide sodium and prednisolone
Ophthalmic Agents, Other
  Cyclopentolate [DG:DG01141]
    D01002 Cyclopentolate hydrochloride (JP19/USP)
  Tropicamide
    D00397 Tropicamide (JP19/USP/INN)
  Oxymetazoline [DG:DG01029]
    D01022 Oxymetazoline hydrochloride (JAN/USP)
  Inebilizumab
    D11757 Inebilizumab (USAN/INN)
  Satralizumab
    D11079 Satralizumab (USAN/INN)
  Teprotumumab
    D09680 Teprotumumab (USAN/INN)
  Cenegermin
    D11028 Cenegermin (INN)
  Aflibercept
    D09574 Aflibercept (USAN/INN)
  Brolucizumab
    D11083 Brolucizumab (USAN/INN)
  Faricimab
    D11516 Faricimab (USAN/INN)
  Pegaptanib
    D05386 Pegaptanib sodium (JAN/USAN)
  Ranibizumab
    D05697 Ranibizumab (USAN/INN)
  Avacincaptad Pegol
    D11748 Avacincaptad pegol sodium (JAN/USAN)
  Cyclosporine
    D00184 Cyclosporine (USP)
  Hydroxypropyl Cellulose
    D04478 Hydroxypropyl cellulose (USP)
  Lifitegrast [DG:DG01389]
    D10374 Lifitegrast (USAN/INN)
  Perfluorohexyloctane
    D12604 Perfluorohexyloctane
  Phenylephrine
    D00511 Phenylephrine hydrochloride (JP19/USP)
  Varenicline [DG:DG00995]
    D06282 Varenicline tartrate (JAN/USAN)
  Aceclidine [DG:DG03358]
    D13152 Aceclidine hydrochloride
  Acoltremon
    D13125 Acoltremon (USAN/INN)
  Articaine [DG:DG00805]
    D02991 Articaine hydrochloride (JAN/USP)

Otic Agents
Otic Anti-Infectives
  Acetic Acid
    D00010 Acetic acid, glacial (USP)
  Ciprofloxacin [DG:DG00617]
    D00186 Ciprofloxacin (JP19/USP/INN)
    D02216 Ciprofloxacin hydrochloride (USP)
  Ofloxacin [DG:DG00616]
    D00453 Ofloxacin (JP19/USP/INN)
Otic Glucocorticoids
  Fluocinolone Acetonide
    D01825 Fluocinolone acetonide (JP19/USP/INN)
Otic Agents, Combinations
  Acetic Acid/ Hydrocortisone
  Ciprofloxacin/ Dexamethasone
    D10296 Ciprofloxacin hydrochloride and dexamethasone
  Ciprofloxacin/ Fluocinolone Acetonide
    D11089 Ciprofloxacin hydrochloride and fluocinolone acetonide
  Ciprofloxacin/ Hydrocortisone
    D11582 Ciprofloxacin hydrochloride and hydrocortisone
  Colistin/ Hydrocortisone/ Neomycin/ Thonzonium Bromide
    D02139 Hydrocortisone acetate, neomycin sulfate, colistin sulfate and thonzonium bromide
  Hydrocortisone/ Neomycin/ Polymyxin B Sulfate
    D11855 Neomycin, polymyxin B sulfate and hydrocortisone

Respiratory Tract/Pulmonary Agents
Antihistamines
  Histamine (H1) Receptor Antagonists, Mildly/Non-sedating
    Azelastine [DG:DG01036]
      D00659 Azelastine hydrochloride (JP19/USP)
    Cetirizine [DG:DG01107]
      D00664 Cetirizine hydrochloride (JP19/USP)
    Desloratadine
      D03693 Desloratadine (JAN/USP/INN)
    Levocetirizine [DG:DG01108]
      D08118 Levocetirizine dihydrochloride (USP)
    Olopatadine [DG:DG01039]
      D01192 Olopatadine hydrochloride (JP19/USP)
  Histamine (H1) Receptor Antagonists, Sedating
    Carbinoxamine [DG:DG01095]
      D01336 Carbinoxamine maleate (JAN/USP)
    Clemastine [DG:DG00387]
      D00666 Clemastine fumarate (JP19/USP)
    Cyproheptadine [DG:DG01109]
      D02234 Cyproheptadine hydrochloride (JP19/USP)
    Dexchlorpheniramine [DG:DG01098]
      D00668 Dexchlorpheniramine maleate (USP)
    Diphenhydramine [DG:DG00390]
      D00669 Diphenhydramine hydrochloride (JP19/USP)
    Hydroxyzine [DG:DG00912]
      D00672 Hydroxyzine hydrochloride (JP19/USP)
      D01096 Hydroxyzine pamoate (JP19/USP)
    Promethazine [DG:DG00385]
      D00480 Promethazine hydrochloride (JP19/USP)
  Respiratory Inhalants, Combinations
    Azelastine Hydrochloride/ Fluticasone Propionate
      D11656 Azelastine hydrochloride and fluticasone propionate
Anti-inflammatories, Inhaled Corticosteroids
  Beclomethasone [DG:DG00097]
    D00689 Beclomethasone dipropionate (USP)
  Budesonide
    D00246 Budesonide (JP19/USP/INN)
  Ciclesonide
    D01703 Ciclesonide (JAN/USAN/INN)
  Flunisolide [DG:DG01040]
    D00324 Flunisolide (JAN/USP)
  Fluticasone [DG:DG00420]
    D06315 Fluticasone furoate (JAN/USAN/INN)
    D01708 Fluticasone propionate (JAN/USP)
  Mometasone [DG:DG00419]
    D00690 Mometasone furoate (JAN/USP)
    D03325 Mometasone furoate hydrate (JAN)
  Triamcinolone [DG:DG00010]
    D00983 Triamcinolone acetonide (JP19/USP)
    D00385 Triamcinolone (JP19/USP/INN)
Antileukotrienes
  Montelukast [DG:DG01066]
    D00529 Montelukast sodium (JP19/USP)
  Zafirlukast
    D00411 Zafirlukast (JAN/USAN/INN)
  Zileuton
    D00414 Zileuton (USP/INN)
Bronchodilators, Anticholinergic
  Aclidinium
    D08837 Aclidinium bromide (JAN/USAN/INN)
  Glycopyrrolate [DG:DG02467]
    D00540 Glycopyrrolate (USP)
  Ipratropium
    D02212 Ipratropium bromide (USP)
  Revefenacin
    D10978 Revefenacin (USAN/INN)
  Tiotropium
    D01929 Tiotropium bromide hydrate (JAN)
  Umeclidinium [DG:DG01253]
    D10181 Umeclidinium bromide (JAN/USAN)
Bronchodilators, Sympathomimetic
  Albuterol [DG:DG01045]
    D00683 Albuterol sulfate (USP)
  Albuterol Sulfate / Budesonide
    D12757 Albuterol and budesonide
  Arformoterol [DG:DG01233]
    D02981 Arformoterol tartrate (USAN)
  Epinephrine [DG:DG00013]
    D00095 Epinephrine (USP/INN)
  Formoterol [DG:DG01052]
    D05277 Formoterol fumarate hydrate (JP19)
  Levalbuterol [DG:DG01235]
    D02281 Levalbuterol hydrochloride (USP)
    D04703 Levalbuterol tartrate (USAN)
  Olodaterol [DG:DG01058]
    D10020 Olodaterol hydrochloride (JAN/USAN)
  Salmeterol [DG:DG01051]
    D00687 Salmeterol xinafoate (JAN/USP)
  Terbutaline [DG:DG01046]
    D00688 Terbutaline sulfate (JP19/USP)
Bronchodilator Combinations
  Aclidinium Bromide/ Formoterol Fumarate
    D11857 Aclidinium bromide and formoterol fumarate
  Albuterol Sulfate/ Ipratropium Bromide
    D10256 Albuterol sulfate and ipratropium bromide
  Albuterol Sulfate/ Budesonide
    D12757 Albuterol and budesonide
  Budesonide/ Formoterol Fumarate Dihydrate
    D09595 Budesonide and formoterol fumarate dihydrate
  Budesonide/ Formoterol Fumarate/ Glycopyrrolate
    D11584 Budesonide, glycopyrronium bromide and formoterol fumarate
  Fluticasone Furoate/ Umeclidinium/ Vilanterol
    D11035 Fluticasone furoate, umeclidinium bromide and vilanterol
  Fluticasone Furoate/ Vilanterol
    D10501 Fluticasone furoate and vilanterol trifenatate
  Fluticasone Propionate/ Salmeterol
    D08699 Salmeterol xinafoate and fluticasone propionate
  Formoterol Fumarate/ Glycopyrrolate
    D11036 Glycopyrrolate and formoterol
  Formoterol Fumarate/ Mometasone Furoate
    D10295 Mometasone furoate and formoterol fumarate
  Glycopyrrolate/ Indacaterol
    D10505 Glycopyrronium bromide and indacaterol maleate
  Olodaterol/ Tiotropium Bromide
    D10744 Tiotropium and olodaterol
  Umeclidinium/ Vilanterol
    D10533 Umeclidinium bromide and vilanterol
Cold-Cough
  Benzonatate
    D00242 Benzonatate (USP/INN)
  Brompheniramine Maleate/ Dextromethorphan Hydrobromide/ Pseudoephedrine Hydrochloride
    D11647 Brompheniramine, pseudoephedrine and dextromethorphan
  Chlorpheniramine Maleate/ Codeine Phosphate
    D12312 Codeine phosphate and chlorpheniramine maleate
  Chlorpheniramine Maleate/ Codeine Phosphate/ Phenylephrine Hydrochloride
  Chlorpheniramine Maleate/ Hydrocodone Bitartrate
    D11075 Chlorpheniramine and hydrocodone
  Chlorpheniramine Maleate/ Hydrocodone Bitartrate/ Pseudoephedrine Hydrochloride
    D11088 Chlorpheniramine maleate, hydrocodone bitartrate and pseudoephedrine
  Chlorpheniramine Polistirex/ Codeine Polistirex
    D12313 Chlorpheniramine polistirex and codeine polistirex
  Chlorpheniramine Polistirex/ Hydrocodone Polistirex
    D11075 Chlorpheniramine and hydrocodone
  Codeine Phosphate/ Phenylephrine Hydrochloride/ Promethazine Hydrochloride
    D12138 Promethazine hydrochloride, phenylephrine hydrochloride and codeine phosphate
  Codeine Phosphate/ Promethazine Hydrochloride
    D11852 Codeine and promethazine
  Codeine Phosphate/ Pseudoephedrine Hydrochloride
  Dextromethorphan Hydrobromide/ Promethazine Hydrochloride
    D11854 Promethazine hydrochloride and dextromethorphan hydrobromide
  Guaifenesin
    D00337 Guaifenesin (JP19/USP/INN)
  Guaifenesin/ Hydrocodone Bitartrate
    D11087 Hydrocodone and guaifenesin
  Homatropine Methylbromide/ Hydrocodone Bitartrate
    D11076 Homatropine meylbromide and hydrocodone
  Phenylephrine Hydrochloride/ Promethazine Hydrochloride
    D11853 Phenylephrine and promethazine
  Tetrahydrozoline [DG:DG01030]
    D01023 Tetrahydrozoline hydrochloride (JAN/USP)
Cystic Fibrosis Agents
  Transmembrane Conductance Regulator Modulators
    Deutivacaftor/ Tezacaftor/ Vanzacaftor
      D13024 Vanzacaftor, tezacaftor and deutivacaftor
    Elexacaftor/ Tezacaftor/ Ivacaftor
      D11700 Elexacaftor, ivacaftor and tezacaftor
    Ivacaftor
      D09916 Ivacaftor (USAN/INN)
    Ivacaftor/ Lumacaftor
      D10685 Lumacaftor and ivacaftor
    Ivacaftor/ Tezacaftor
      D11042 Tezacaftor and ivacaftor
  Inhaled Anti-infectives
    Aztreonam [DG:DG00589]
      D00240 Aztreonam (JP19/USP/INN)
    Tobramycin [DG:DG00608]
      D00063 Tobramycin (JP19/USP)
  Cystic Fibrosis Agents, Other
    Dornase Alfa
      D03896 Dornase alfa (USAN/INN)
    Mannitol
      D00062 Mannitol (USP)
Mast Cell Stabilizers
  Cromolyn [DG:DG00098]
    D00526 Cromolyn sodium (USP)
Phosphodiesterase Inhibitors, Airways Disease
  Aminophylline [DG:DG01062]
    D05429 Aminophylline hydrate (JP19)
  Ensifentrine
    D11743 Ensifentrine (USAN/INN)
  Roflumilast
    D05744 Roflumilast (JAN/USAN/INN)
  Theophylline [DG:DG01061]
    D00371 Theophylline (JP19)
Pulmonary Antihypertensives
  Activin A Receptor IIA Ligands
    Sotatercept
      D09670 Sotatercept (USAN/INN)
  Endothelin Receptor Antagonists
    Ambrisentan
      D07077 Ambrisentan (JAN/INN)
    Bosentan [DG:DG00266]
      D01227 Bosentan (USAN)
    Macitentan
      D10135 Macitentan (JAN/USAN)
  Guanylate Cyclase (sGC) stimulators
    Riociguat
      D09572 Riociguat (JAN/USAN/INN)
  Phosphodiesterase-5 (PDE5) Inhibitors
    Sildenafil [DG:DG00484]
      D02229 Sildenafil citrate (JAN/USP)
    Tadalafil
      D02008 Tadalafil (JAN/USP/INN)
  Prostacyclin Receptor Agonist
    Selexipag
      D09994 Selexipag (JAN/USAN/INN)
  Prostacyclin Vasodilators
    Epoprostenol [DG:DG00157]
      D01337 Epoprostenol sodium (JAN/USAN)
    Iloprost [DG:DG00158]
      D02721 Iloprost (USAN/INN)
    Treprostinil [DG:DG00161]
      D06213 Treprostinil (JAN/USAN/INN)
    Macitentan/ Tadalafil
      D12963 Macitentan and tadalafil
Pulmonary Fibrosis Agents
  Nintedanib [DG:DG01374]
    D10396 Nintedanib esylate (USAN)
  Pirfenidone
    D01583 Pirfenidone (JAN/USAN/INN)
Respiratory Tract Agents, Other
  Immunomodulators
    Benralizumab
      D09874 Benralizumab (USAN/INN)
    Mepolizumab
      D04923 Mepolizumab (USAN/INN)
    Nirsevimab
      D11380 Nirsevimab (USAN)
    Palivizumab
      D02737 Palivizumab (USAN/INN)
    Reslizumab
      D08985 Reslizumab (USAN)
    Tezepelumab
      D11771 Tezepelumab (USAN/INN)
    Acetylcysteine [DG:DG01069]
      D00221 Acetylcysteine (JP19/USP/INN)
    Olopatadine Hydrochloride/ Mometasone Furoate
      D12501 Olopatadine and mometasone furoate

Sexual Disorder Agents
Sexual Disorder Agents (Female)
  Bremelanotide [DG:DG03063]
    D11629 Bremelanotide acetate (USAN)
  Flibanserin
    D02577 Flibanserin (USAN/INN)
  Ospemifene
    D08958 Ospemifene (INN/USAN/BAN)
  Prasterone [DG:DG00141]
    D08409 Prasterone (USAN/INN)
Sexual Disorder Agents (Male)
  Alprostadil [DG:DG00239]
    D00180 Alprostadil (JP19/USP/INN)
    D02705 Alprostadil alfadex (JP19)
  Avanafil
    D03217 Avanafil (USAN/INN)
  Sildenafil [DG:DG00484]
    D02229 Sildenafil citrate (JAN/USP)
  Tadalafil
    D02008 Tadalafil (JAN/USP/INN)
  Vardenafil [DG:DG00487]
    D03260 Vardenafil hydrochloride hydrate (JAN)

Skeletal Muscle Relaxants
Abobotulinumtoxin A
  D09764 AbobotulinumtoxinA (USAN)
Aspirin/ Caffeine/ Orphenadrine Citrate
  D11849 Orphenadrine citrate, aspirin and caffeine
Aspirin/ Carisoprodol/ Codeine Phosphate
  D11587 Carisoprodol, aspirin and codeine phosphate
Carisoprodol
  D00768 Carisoprodol (JAN/USP/INN)
Chlorzoxazone
  D00771 Chlorzoxazone (JAN/USP/INN)
Cyclobenzaprine [DG:DG00775]
  D00772 Cyclobenzaprine hydrochloride (USP)
Incobotulinumtoxin A
  D10012 Incobotulinumtoxin A (JAN/USAN)
Metaxalone
  D00773 Metaxalone (USP/INN)
Methocarbamol
  D00402 Methocarbamol (JAN/USP/INN)
Orphenadrine [DG:DG01252]
  D00774 Orphenadrine citrate (USP)
  D02599 Orphenadrine hydrochloride
Rimabotulinumtoxin B
  D02735 RimabotulinumtoxinB (USAN)

Sleep Disorder Agents
Sleep Promoting Agents
  GABA Receptor Complexes
    Estazolam
      D00311 Estazolam (JP19/USP/INN)
    Eszopiclone
      D02624 Eszopiclone (JAN/USP/INN)
    Flurazepam [DG:DG00919]
      D00695 Flurazepam hydrochloride (USP)
      D01408 Flurazepam hydrochloride (JP19)
    Quazepam
      D00457 Quazepam (JAN/USP/INN)
    Temazepam
      D00370 Temazepam (USP/INN)
    Triazolam
      D00387 Triazolam (JP19/USP/INN)
    Zaleplon
      D00530 Zaleplon (JAN/USP/INN)
    Zolpidem [DG:DG00922]
      D00706 Zolpidem tartrate (JP19/USP)
  Melatonin Receptor Agonists
    Ramelteon
      D02689 Ramelteon (JAN/USAN/INN)
    Tasimelteon
      D09388 Tasimelteon (USAN/INN)
  Orexin Receptor Antagonists
    Daridorexant [DG:DG03119]
      D11887 Daridorexant hydrochloride (JAN/USAN)
    Lemborexant
      D11022 Lemborexant (JAN/USAN/INN)
    Suvorexant
      D10082 Suvorexant (JAN/USAN)
Wakefulness Promoting Agents
  Armodafinil
    D03215 Armodafinil (USAN/INN)
  Calcium Oxybate/ Magnesium Oxybate/ Potassium Oxybate/ Sodium Oxybates
    D12131 Calcium oxybate, magnesium oxybate, potassium oxybate and sodium oxybate
  Modafinil
    D01832 Modafinil (JAN/USP/INN)
  Pitolisant [DG:DG03021]
    D11490 Pitolisant hydrochloride (JAN/USAN)
  Sodium Oxybate [DG:DG00798]
    D05866 Sodium oxybate (USAN)
  Solriamfetol [DG:DG02989]
    D11328 Solriamfetol hydrochloride (USAN)

Other entries
ccording to the USP Drug Classification 2026
